Organism: Haemophilus influenzae (strain 86-028NP)

Member: S-adenosylmethionine:tRNA ribosyltransferase-isomerase, gene queA (NTHI0351), UniProt Q4QNU2, EC 2.4.99.17
  7-aminomethyl-7-carbaguanosine(34) in tRNA + S-adenosyl-L-methionine = epoxyqueuosine(34) in tRNA + adenine + L-methionine + 2 H(+) [RHEA:32155]
  Location: Cytoplasm
  Function: Transfers and isomerizes the ribose moiety from AdoMet to the 7-aminomethyl group of 7-deazaguanine (preQ1-tRNA) to give epoxyqueuosine (oQ-tRNA).
  Evidence for the pathway: by sequence model
Member: NADPH-dependent 7-cyano-7-deazaguanine reductase, gene queF (NTHI1832), UniProt Q4QK45, EC 1.7.1.13
  7-aminomethyl-7-carbaguanine + 2 NADP(+) = 7-cyano-7-carbaguanine + 2 NADPH + 3 H(+) [RHEA:13409]
  Location: Cytoplasm
  Function: Catalyzes the NADPH-dependent reduction of 7-cyano-7-deazaguanine (preQ0) to 7-aminomethyl-7-deazaguanine (preQ1).
  Evidence for the pathway: by sequence model
Member: Queuine tRNA-ribosyltransferase, gene tgt (NTHI0350), UniProt Q4QNU3, EC 2.4.2.29
  7-aminomethyl-7-carbaguanine + guanosine(34) in tRNA = 7-aminomethyl-7-carbaguanosine(34) in tRNA + guanine [RHEA:24104]
  Cofactors: Zn(2+)
  Function: Catalyzes the base-exchange of a guanine (G) residue with the queuine precursor 7-aminomethyl-7-deazaguanine (PreQ1) at position 34 (anticodon wobble position) in tRNAs with GU(N) anticodons (tRNA-Asp, -Asn, -His and -Tyr). Catalysis occurs through a double-displacement mechanism. The nucleophile active site attacks the C1' of nucleotide 34 to detach the guanine base from the RNA, forming a covalent enzyme-RNA intermediate. The proton acceptor active site deprotonates the incoming PreQ1, allowing a nucleophilic attack on the C1' of the ribose to form the product. After dissociation, two additional enzymatic reactions on the tRNA convert PreQ1 to queuine (Q), resulting in the hypermodified nucleoside queuosine (7-(((4,5-cis-dihydroxy-2-cyclopenten-1-yl)amino)methyl)-7-deazaguanosine).
  Evidence for the pathway: by sequence model

Pathway: tRNA-queuosine biosynthesis (trna modification) in Haemophilus influenzae (strain 86-028NP).
